A KEGG ortholog group

[Reactions catalysed]
* 2 S-Adenosyl-L-methionine + Uroporphyrinogen III <=> 2 S-Adenosyl-L-homocysteine + Precorrin 2 (R03194)

[Pathways]
* Porphyrin metabolism (map00860)
* Metabolic pathways (map01100)
* Biosynthesis of secondary metabolites (map01110)
* Microbial metabolism in diverse environments (map01120)
* Biosynthesis of cofactors (map01240)

[Modules]
* Siroheme biosynthesis, glutamyl-tRNA => siroheme (M00846)
* Cobalamin biosynthesis, anaerobic, uroporphyrinogen III => sirohydrochlorin => cobyrinate a,c-diamide (M00924)
* Cobalamin biosynthesis, aerobic, uroporphyrinogen III => precorrin 2 => cobyrinate a,c-diamide (M00925)

[Functional classification]
* Enzymes > 2. Transferases > 2.1  Transferring one-carbon groups > 2.1.1  Methyltransferases > 2.1.1.107  uroporphyrinogen-III C-methyltransferase

This ortholog is uroporphyrin-III C-methyltransferase.
KEGG ortholog K02303
Symbol: cobA
EC: 2.1.1.107

[Genes in model organisms]
* Arabidopsis thaliana (thale cress): UPM1
* Bacillus subtilis subsp. subtilis 168: sumT
* Oryza sativa japonica (Japanese rice): 4326671
* Pseudomonas aeruginosa PAO1: PA0510, cobA
* Synechocystis sp. PCC 6803: cysG

[Cross-references]
* COG: COG0007
* GO: 0004851

[References]
* Storbeck S et al. The Pseudomonas aeruginosa nirE gene encodes the S-adenosyl-L-methionine-dependent uroporphyrinogen III methyltransferase required for heme d(1) biosynthesis. FEBS J 276:5973-82 (2009) doi:10.1111/j.1742-4658.2009.07306.x
* Leustek T et al. Siroheme biosynthesis in higher plants. Analysis of an S-adenosyl-L-methionine-dependent uroporphyrinogen III methyltransferase from Arabidopsis thaliana. J Biol Chem 272:2744-52 (1997) PMID:9006913
